Curated chemical-gene interactions, Comparative Toxicogenomics Database (part 8 of 9)
Organism: Rattus norvegicus

- [the compound co-treated with perfluorooctanoic acid] results in decreased expression of RSPH10B mRNA (PMID 35163327)
- [the compound co-treated with perfluorooctanoic acid] results in increased expression of RT1-CE4 mRNA (PMID 35163327)
- [the compound co-treated with perfluorooctanoic acid] results in increased expression of RT1-DA mRNA (PMID 35163327)
- [the compound co-treated with perfluorooctanoic acid] results in decreased expression of RT1-M6-1 mRNA (PMID 35163327)
- [the compound co-treated with perfluorooctanoic acid] results in decreased expression of RT1-T24-1 mRNA (PMID 35163327)
- [the compound co-treated with perfluorooctanoic acid] results in decreased expression of RT1-T24-3 mRNA (PMID 35163327)
- [the compound co-treated with perfluorooctanoic acid] affects the expression of RTKN mRNA (PMID 35163327)
- [the compound co-treated with perfluorooctanoic acid] results in increased expression of RTN1 mRNA (PMID 35163327)
- [the compound co-treated with perfluorooctanoic acid] results in decreased expression of RTN2 mRNA (PMID 35163327)
- [the compound co-treated with perfluorooctanoic acid] results in decreased expression of RTN4IP1 mRNA (PMID 35163327)
- [the compound co-treated with perfluorooctanoic acid] affects the expression of RUNX1 mRNA (PMID 35163327)
- [the compound co-treated with perfluorooctanoic acid] results in decreased expression of RUNX2 mRNA (PMID 35163327)
- [the compound co-treated with perfluorooctanoic acid] results in increased expression of RUNX3 mRNA (PMID 35163327)
- [the compound co-treated with perfluorooctanoic acid] results in decreased expression of RWDD2A mRNA (PMID 35163327)
- [the compound co-treated with perfluorooctanoic acid] results in decreased expression of RXFP2 mRNA (PMID 35163327)
- [the compound co-treated with perfluorooctanoic acid] results in decreased expression of RYR1 mRNA (PMID 35163327)
- [the compound co-treated with perfluorooctanoic acid] results in decreased expression of RYR2 mRNA (PMID 35163327)
- [the compound co-treated with perfluorooctanoic acid] results in decreased expression of RYR3 mRNA (PMID 35163327)
- [the compound co-treated with perfluorooctanoic acid] results in increased expression of S100A13 mRNA (PMID 35163327)
- [the compound co-treated with perfluorooctanoic acid] results in decreased expression of S100A3 mRNA (PMID 35163327)
- [the compound co-treated with perfluorooctanoic acid] results in increased expression of S100B mRNA (PMID 35163327)
- [the compound co-treated with perfluorooctanoic acid] results in decreased expression of SAMD10 mRNA (PMID 35163327)
- [the compound co-treated with perfluorooctanoic acid] results in increased expression of SAMD13 mRNA (PMID 35163327)
- [the compound co-treated with perfluorooctanoic acid] affects the expression of SAP18 mRNA (PMID 35163327)
- [the compound co-treated with perfluorooctanoic acid] results in increased expression of SAPCD1 mRNA (PMID 35163327)
- [the compound co-treated with perfluorooctanoic acid] results in decreased expression of SAR1B mRNA (PMID 35163327)
- [the compound co-treated with perfluorooctanoic acid] results in increased expression of SARM1 mRNA (PMID 35163327)
- [the compound co-treated with perfluorooctanoic acid] results in decreased expression of SBK1 mRNA (PMID 35163327)
- [the compound co-treated with perfluorooctanoic acid] results in decreased expression of SBK2 mRNA (PMID 35163327)
- [the compound co-treated with perfluorooctanoic acid] results in increased expression of SCD mRNA (PMID 35163327)
- [the compound co-treated with perfluorooctanoic acid] affects the expression of SCG5 mRNA (PMID 35163327)
- [the compound co-treated with perfluorooctanoic acid] results in decreased expression of SCML2 mRNA (PMID 35163327)
- [the compound co-treated with perfluorooctanoic acid] results in decreased expression of SCN1A mRNA (PMID 35163327)
- [the compound co-treated with perfluorooctanoic acid] results in decreased expression of SCN1B mRNA (PMID 35163327)
- [the compound co-treated with perfluorooctanoic acid] results in decreased expression of SCN2B mRNA (PMID 35163327)
- [the compound co-treated with perfluorooctanoic acid] results in decreased expression of SCN4A mRNA (PMID 35163327)
- [the compound co-treated with perfluorooctanoic acid] results in decreased expression of SCN4B mRNA (PMID 35163327)
- [the compound co-treated with perfluorooctanoic acid] results in decreased expression of SCN5A mRNA (PMID 35163327)
- [the compound co-treated with perfluorooctanoic acid] results in increased expression of SCNN1B mRNA (PMID 35163327)
- [the compound co-treated with perfluorooctanoic acid] results in decreased expression of SCX mRNA (PMID 35163327)
- [the compound co-treated with perfluorooctanoic acid] results in decreased expression of SDC1 mRNA (PMID 35163327)
- [the compound co-treated with perfluorooctanoic acid] results in increased expression of SDC3 mRNA (PMID 35163327)
- [the compound co-treated with perfluorooctanoic acid] results in decreased expression of SDR16C5 mRNA (PMID 35163327)
- [the compound co-treated with perfluorooctanoic acid] results in decreased expression of SEC1 mRNA (PMID 35163327)
- [the compound co-treated with perfluorooctanoic acid] results in decreased expression of SEC14L2 mRNA (PMID 35163327)
- [the compound co-treated with perfluorooctanoic acid] results in decreased expression of SEC14L3 mRNA (PMID 35163327)
- [the compound co-treated with perfluorooctanoic acid] results in decreased expression of SEC14L5 mRNA (PMID 35163327)
- [the compound co-treated with perfluorooctanoic acid] results in decreased expression of SEC61B mRNA (PMID 35163327)
- [the compound co-treated with perfluorooctanoic acid] results in decreased expression of SEC61G mRNA (PMID 35163327)
- [the compound co-treated with perfluorooctanoic acid] results in increased expression of SEC61G mRNA (PMID 35163327)
- [the compound co-treated with perfluorooctanoic acid] results in decreased expression of SECTM1A mRNA (PMID 35163327)
- [the compound co-treated with perfluorooctanoic acid] results in decreased expression of SEL1L3 mRNA (PMID 35163327)
- [the compound co-treated with perfluorooctanoic acid] results in decreased expression of SELENOH mRNA (PMID 35163327)
- [the compound co-treated with perfluorooctanoic acid] results in decreased expression of SELENOW mRNA (PMID 35163327)
- [the compound co-treated with perfluorooctanoic acid] results in increased expression of SELL mRNA (PMID 35163327)
- [the compound co-treated with perfluorooctanoic acid] results in increased expression of SEMA3B mRNA (PMID 35163327)
- [the compound co-treated with perfluorooctanoic acid] results in increased expression of SEMA3E mRNA (PMID 35163327)
- [the compound co-treated with perfluorooctanoic acid] results in increased expression of SEMA3G mRNA (PMID 35163327)
- [the compound co-treated with perfluorooctanoic acid] results in increased expression of SEMA4B mRNA (PMID 35163327)
- [the compound co-treated with perfluorooctanoic acid] results in decreased expression of SEMA4G mRNA (PMID 35163327)
- [the compound co-treated with perfluorooctanoic acid] results in increased expression of SEMA6B mRNA (PMID 35163327)
- [the compound co-treated with perfluorooctanoic acid] results in decreased expression of SEMA6C mRNA (PMID 35163327)
- [the compound co-treated with perfluorooctanoic acid] results in increased expression of SEMA7A mRNA (PMID 35163327)
- [the compound co-treated with perfluorooctanoic acid] results in decreased expression of SENP8 mRNA (PMID 35163327)
- [the compound co-treated with perfluorooctanoic acid] results in decreased expression of SERPINA1 mRNA (PMID 35163327)
- [the compound co-treated with perfluorooctanoic acid] results in increased expression of SERPINA12 mRNA (PMID 35163327)
- [the compound co-treated with perfluorooctanoic acid] results in decreased expression of SERTAD4 mRNA (PMID 35163327)
- [the compound co-treated with perfluorooctanoic acid] results in increased expression of SEZ6 mRNA (PMID 35163327)
- [the compound co-treated with perfluorooctanoic acid] results in increased expression of SEZ6L2 mRNA (PMID 35163327)
- [the compound co-treated with perfluorooctanoic acid] results in increased expression of SF3B6 mRNA (PMID 35163327)
- [the compound co-treated with perfluorooctanoic acid] results in decreased expression of SFN mRNA (PMID 35163327)
- [the compound co-treated with perfluorooctanoic acid] results in increased expression of SFRP5 mRNA (PMID 35163327)
- [the compound co-treated with perfluorooctanoic acid] results in decreased expression of SFT2D2 mRNA (PMID 35163327)
- [the compound co-treated with perfluorooctanoic acid] results in increased expression of SFXN1 mRNA (PMID 35163327)
- [the compound co-treated with perfluorooctanoic acid] results in increased expression of SGCA mRNA (PMID 35163327)
- [the compound co-treated with perfluorooctanoic acid] affects the expression of SGCG mRNA (PMID 35163327)
- [the compound co-treated with perfluorooctanoic acid] results in decreased expression of SH2D7 mRNA (PMID 35163327)
- [the compound co-treated with perfluorooctanoic acid] results in decreased expression of SH3BGR mRNA (PMID 35163327)
- [the compound co-treated with perfluorooctanoic acid] results in increased expression of SH3BGRL mRNA (PMID 35163327)
- [the compound co-treated with perfluorooctanoic acid] results in increased expression of SH3D21 mRNA (PMID 35163327)
- [the compound co-treated with perfluorooctanoic acid] results in increased expression of SH3GL2 mRNA (PMID 35163327)
- [the compound co-treated with perfluorooctanoic acid] results in decreased expression of SHANK2 mRNA (PMID 35163327)
- [the compound co-treated with perfluorooctanoic acid] results in decreased expression of SHC3 mRNA (PMID 35163327)
- [the compound co-treated with perfluorooctanoic acid] results in decreased expression of SHC4 mRNA (PMID 35163327)
- [the compound co-treated with perfluorooctanoic acid] results in decreased expression of SHH mRNA (PMID 35163327)
- [the compound co-treated with perfluorooctanoic acid] results in decreased expression of SIDT1 mRNA (PMID 35163327)
- [the compound co-treated with perfluorooctanoic acid] results in decreased expression of SIM2 mRNA (PMID 35163327)
- [the compound co-treated with perfluorooctanoic acid] results in decreased expression of SIMC1 mRNA (PMID 35163327)
- [the compound co-treated with perfluorooctanoic acid] results in decreased expression of SIPA1L3 mRNA (PMID 35163327)
- [the compound co-treated with perfluorooctanoic acid] results in decreased expression of SIX1 mRNA (PMID 35163327)
- [the compound co-treated with perfluorooctanoic acid] results in decreased expression of SIX4 mRNA (PMID 35163327)
- [the compound co-treated with perfluorooctanoic acid] results in increased expression of SLC13A1 mRNA (PMID 35163327)
- [the compound co-treated with perfluorooctanoic acid] results in increased expression of SLC13A3 mRNA (PMID 35163327)
- [the compound co-treated with perfluorooctanoic acid] results in decreased expression of SLC16A3 mRNA (PMID 35163327)
- [the compound co-treated with perfluorooctanoic acid] results in increased expression of SLC17A5 mRNA (PMID 35163327)
- [the compound co-treated with perfluorooctanoic acid] results in increased expression of SLC17A8 mRNA (PMID 35163327)
- [the compound co-treated with perfluorooctanoic acid] results in decreased expression of SLC17A9 mRNA (PMID 35163327)
- [the compound co-treated with perfluorooctanoic acid] affects the expression of SLC1A1 mRNA (PMID 35163327)
- [the compound co-treated with perfluorooctanoic acid] results in increased expression of SLC1A4 mRNA (PMID 35163327)
- [the compound co-treated with perfluorooctanoic acid] results in increased expression of SLC1A7 mRNA (PMID 35163327)
- [the compound co-treated with perfluorooctanoic acid] results in increased expression of SLC22A3 mRNA (PMID 35163327)
- [the compound co-treated with perfluorooctanoic acid] results in decreased expression of SLC23A1 mRNA (PMID 35163327)
- [the compound co-treated with perfluorooctanoic acid] results in increased expression of SLC24A3 mRNA (PMID 35163327)
- [the compound co-treated with perfluorooctanoic acid] results in increased expression of SLC25A10 mRNA (PMID 35163327)
- [the compound co-treated with perfluorooctanoic acid] results in increased expression of SLC25A21 mRNA (PMID 35163327)
- [the compound co-treated with perfluorooctanoic acid] results in decreased expression of SLC25A27 mRNA (PMID 35163327)
- [the compound co-treated with perfluorooctanoic acid] results in increased expression of SLC25A30 mRNA (PMID 35163327)
- [the compound co-treated with perfluorooctanoic acid] results in decreased expression of SLC25A36 mRNA (PMID 35163327)
- [the compound co-treated with perfluorooctanoic acid] results in decreased expression of SLC25A4 mRNA (PMID 35163327)
- [the compound co-treated with perfluorooctanoic acid] results in decreased expression of SLC25A43 mRNA (PMID 35163327)
- [the compound co-treated with perfluorooctanoic acid] results in increased expression of SLC27A1 mRNA (PMID 35163327)
- [the compound co-treated with perfluorooctanoic acid] results in increased expression of SLC27A6 mRNA (PMID 35163327)
- [the compound co-treated with perfluorooctanoic acid] results in increased expression of SLC28A2 mRNA (PMID 35163327)
- [the compound co-treated with perfluorooctanoic acid] results in decreased expression of SLC28A3 mRNA (PMID 35163327)
- [the compound co-treated with perfluorooctanoic acid] results in increased expression of SLC2A4 mRNA (PMID 35163327)
- [the compound co-treated with perfluorooctanoic acid] affects the expression of SLC2A9 mRNA (PMID 35163327)
- [the compound co-treated with perfluorooctanoic acid] results in increased expression of SLC31A2 mRNA (PMID 35163327)
- [the compound co-treated with perfluorooctanoic acid] results in decreased expression of SLC34A2 mRNA (PMID 35163327)
- [the compound co-treated with perfluorooctanoic acid] results in decreased expression of SLC35F3 mRNA (PMID 35163327)
- [the compound co-treated with perfluorooctanoic acid] results in increased expression of SLC37A4 mRNA (PMID 35163327)
- [the compound co-treated with perfluorooctanoic acid] results in decreased expression of SLC38A4 mRNA (PMID 35163327)
- [the compound co-treated with perfluorooctanoic acid] results in increased expression of SLC39A13 mRNA (PMID 35163327)
- [the compound co-treated with perfluorooctanoic acid] results in decreased expression of SLC41A3 mRNA (PMID 35163327)
- [the compound co-treated with perfluorooctanoic acid] results in increased expression of SLC47A1 mRNA (PMID 35163327)
- [the compound co-treated with perfluorooctanoic acid] results in decreased expression of SLC4A11 mRNA (PMID 35163327)
- [the compound co-treated with perfluorooctanoic acid] results in increased expression of SLC4A4 mRNA (PMID 35163327)
- [the compound co-treated with perfluorooctanoic acid] results in increased expression of SLC6A6 mRNA (PMID 35163327)
- [the compound co-treated with perfluorooctanoic acid] results in increased expression of SLC7A10 mRNA (PMID 35163327)
- [the compound co-treated with perfluorooctanoic acid] results in decreased expression of SLC8A3 mRNA (PMID 35163327)
- [the compound co-treated with perfluorooctanoic acid] results in decreased expression of SLC9A4 mRNA (PMID 35163327)
- [the compound co-treated with perfluorooctanoic acid] results in increased expression of SLC9B2 mRNA (PMID 35163327)
- [the compound co-treated with perfluorooctanoic acid] results in increased expression of SLFN5 mRNA (PMID 35163327)
- [the compound co-treated with perfluorooctanoic acid] results in decreased expression of SLITRK1 mRNA (PMID 35163327)
- [the compound co-treated with perfluorooctanoic acid] results in decreased expression of SLITRK2 mRNA (PMID 35163327)
- [the compound co-treated with perfluorooctanoic acid] results in decreased expression of SLN mRNA (PMID 35163327)
- [the compound co-treated with perfluorooctanoic acid] results in decreased expression of SMARCD3 mRNA (PMID 35163327)
- [the compound co-treated with perfluorooctanoic acid] results in decreased expression of SMCO1 mRNA (PMID 35163327)
- [the compound co-treated with perfluorooctanoic acid] results in decreased expression of SMIM22 mRNA (PMID 35163327)
- [the compound co-treated with perfluorooctanoic acid] results in decreased expression of SMIM26 mRNA (PMID 35163327)
- [the compound co-treated with perfluorooctanoic acid] results in increased expression of SMIM33 mRNA (PMID 35163327)
- [the compound co-treated with perfluorooctanoic acid] results in increased expression of SMIM7 mRNA (PMID 35163327)
- [the compound co-treated with perfluorooctanoic acid] results in decreased expression of SMOC2 mRNA (PMID 35163327)
- [the compound co-treated with perfluorooctanoic acid] results in decreased expression of SMOX mRNA (PMID 35163327)
- [the compound co-treated with perfluorooctanoic acid] results in increased expression of SMPD3 mRNA (PMID 35163327)
- [the compound co-treated with perfluorooctanoic acid] results in decreased expression of SMPX mRNA (PMID 35163327)
- [the compound co-treated with perfluorooctanoic acid] results in decreased expression of SMS mRNA (PMID 35163327)
- [the compound co-treated with perfluorooctanoic acid] results in decreased expression of SMTNL1 mRNA (PMID 35163327)
- [the compound co-treated with perfluorooctanoic acid] results in decreased expression of SMTNL2 mRNA (PMID 35163327)
- [the compound co-treated with perfluorooctanoic acid] results in decreased expression of SMYD1 mRNA (PMID 35163327)
- [the compound co-treated with perfluorooctanoic acid] results in decreased expression of SNAI2 mRNA (PMID 35163327)
- [the compound co-treated with perfluorooctanoic acid] results in increased expression of SNCA mRNA (PMID 35163327)
- [the compound co-treated with perfluorooctanoic acid] results in decreased expression of SNHG11 mRNA (PMID 35163327)
- [the compound co-treated with perfluorooctanoic acid] results in increased expression of SNTA1 mRNA (PMID 35163327)
- [the compound co-treated with perfluorooctanoic acid] results in decreased expression of SNX11 mRNA (PMID 35163327)
- [the compound co-treated with perfluorooctanoic acid] results in increased expression of SNX21 mRNA (PMID 35163327)
- [the compound co-treated with perfluorooctanoic acid] results in decreased expression of SOBP mRNA (PMID 35163327)
- [the compound co-treated with perfluorooctanoic acid] results in decreased expression of SOCS1 mRNA (PMID 35163327)
- [the compound co-treated with perfluorooctanoic acid] results in increased expression of SORBS1 mRNA (PMID 35163327)
- [the compound co-treated with perfluorooctanoic acid] results in decreased expression of SOSTDC1 mRNA (PMID 35163327)
- [the compound co-treated with perfluorooctanoic acid] results in decreased expression of SOWAHB mRNA (PMID 35163327)
- [the compound co-treated with perfluorooctanoic acid] results in decreased expression of SOX8 mRNA (PMID 35163327)
- [the compound co-treated with perfluorooctanoic acid] results in increased expression of SOX9 mRNA (PMID 35163327)
- [the compound co-treated with perfluorooctanoic acid] results in increased expression of SPARC mRNA (PMID 35163327)
- [the compound co-treated with perfluorooctanoic acid] results in decreased expression of SPATA2L mRNA (PMID 35163327)
- [the compound co-treated with perfluorooctanoic acid] results in decreased expression of SPCS3 mRNA (PMID 35163327)
- [the compound co-treated with perfluorooctanoic acid] results in decreased expression of SPINK8 mRNA (PMID 35163327)
- [the compound co-treated with perfluorooctanoic acid] results in decreased expression of SPON2 mRNA (PMID 35163327)
- [the compound co-treated with perfluorooctanoic acid] results in decreased expression of SPRR1A mRNA (PMID 35163327)
- [the compound co-treated with perfluorooctanoic acid] results in decreased expression of SPTBN4 mRNA (PMID 35163327)
- [the compound co-treated with perfluorooctanoic acid] results in decreased expression of SRCIN1 mRNA (PMID 35163327)
- [the compound co-treated with perfluorooctanoic acid] results in decreased expression of SRGAP3 mRNA (PMID 35163327)
- [the compound co-treated with perfluorooctanoic acid] results in decreased expression of SRL mRNA (PMID 35163327)
- [the compound co-treated with perfluorooctanoic acid] results in decreased expression of SRPK3 mRNA (PMID 35163327)
- [the compound co-treated with perfluorooctanoic acid] results in decreased expression of SSR2 mRNA (PMID 35163327)
- [the compound co-treated with perfluorooctanoic acid] results in decreased expression of ST14 mRNA (PMID 35163327)
- [the compound co-treated with perfluorooctanoic acid] results in increased expression of ST6GALNAC2 mRNA (PMID 35163327)
- [the compound co-treated with perfluorooctanoic acid] results in decreased expression of STAC3 mRNA (PMID 35163327)
- [the compound co-treated with perfluorooctanoic acid] results in increased expression of STARD3NL mRNA (PMID 35163327)
- [the compound co-treated with perfluorooctanoic acid] affects the expression of STARD4 mRNA (PMID 35163327)
- [the compound co-treated with perfluorooctanoic acid] results in decreased expression of STATH mRNA (PMID 35163327)
- [the compound co-treated with perfluorooctanoic acid] results in decreased expression of STEAP1 mRNA (PMID 35163327)
- [the compound co-treated with perfluorooctanoic acid] results in increased expression of STEAP3 mRNA (PMID 35163327)
- [the compound co-treated with perfluorooctanoic acid] results in decreased expression of STK26 mRNA (PMID 35163327)
- [the compound co-treated with perfluorooctanoic acid] results in increased expression of STOM mRNA (PMID 35163327)
- [the compound co-treated with perfluorooctanoic acid] results in decreased expression of STOML3 mRNA (PMID 35163327)
- [the compound co-treated with perfluorooctanoic acid] results in decreased expression of STON2 mRNA (PMID 35163327)
- [the compound co-treated with perfluorooctanoic acid] results in decreased expression of STOX2 mRNA (PMID 35163327)
- [the compound co-treated with perfluorooctanoic acid] results in decreased expression of STYK1 mRNA (PMID 35163327)
- [the compound co-treated with perfluorooctanoic acid] results in decreased expression of STYXL2 mRNA (PMID 35163327)
- [the compound co-treated with perfluorooctanoic acid] results in increased expression of SUCNR1 mRNA (PMID 35163327)
- [the compound co-treated with perfluorooctanoic acid] results in increased expression of SULF2 mRNA (PMID 35163327)
- [the compound co-treated with perfluorooctanoic acid] results in increased expression of SULT1A1 mRNA (PMID 35163327)
- [the compound co-treated with perfluorooctanoic acid] results in decreased expression of SULT1E1 mRNA (PMID 35163327)
- [the compound co-treated with perfluorooctanoic acid] results in decreased expression of SV2A mRNA (PMID 35163327)
- [the compound co-treated with perfluorooctanoic acid] results in decreased expression of SYN2 mRNA (PMID 35163327)
- [the compound co-treated with perfluorooctanoic acid] results in decreased expression of SYNC mRNA (PMID 35163327)
- [the compound co-treated with perfluorooctanoic acid] results in decreased expression of SYNGAP1 mRNA (PMID 35163327)
- [the compound co-treated with perfluorooctanoic acid] results in decreased expression of SYNJ2 mRNA (PMID 35163327)
- [the compound co-treated with perfluorooctanoic acid] results in decreased expression of SYNM mRNA (PMID 35163327)
- [the compound co-treated with perfluorooctanoic acid] results in decreased expression of SYNPO2L mRNA (PMID 35163327)
- [the compound co-treated with perfluorooctanoic acid] results in decreased expression of SYPL2 mRNA (PMID 35163327)
- [the compound co-treated with perfluorooctanoic acid] results in increased expression of SYT12 mRNA (PMID 35163327)
- [the compound co-treated with perfluorooctanoic acid] results in increased expression of SYT17 mRNA (PMID 35163327)
- [the compound co-treated with perfluorooctanoic acid] results in decreased expression of SYTL3 mRNA (PMID 35163327)
- [the compound co-treated with perfluorooctanoic acid] results in increased expression of TAB3 mRNA (PMID 35163327)
- [the compound co-treated with perfluorooctanoic acid] results in decreased expression of TAFA5 mRNA (PMID 35163327)
- [the compound co-treated with perfluorooctanoic acid] results in increased expression of TAFA5 mRNA (PMID 35163327)
- [the compound co-treated with perfluorooctanoic acid] results in decreased expression of TAGLN mRNA (PMID 35163327)
- [the compound co-treated with perfluorooctanoic acid] results in increased expression of TAGLN mRNA (PMID 35163327)
- [the compound co-treated with perfluorooctanoic acid] results in decreased expression of TANC2 mRNA (PMID 35163327)
- [the compound co-treated with perfluorooctanoic acid] results in decreased expression of TARDBP mRNA (PMID 35163327)
- [the compound co-treated with perfluorooctanoic acid] results in increased expression of TBC1D9 mRNA (PMID 35163327)
- [the compound co-treated with perfluorooctanoic acid] results in decreased expression of TBX1 mRNA (PMID 35163327)
- [the compound co-treated with perfluorooctanoic acid] results in decreased expression of TBX15 mRNA (PMID 35163327)
- [the compound co-treated with perfluorooctanoic acid] results in increased expression of TBX2 mRNA (PMID 35163327)
- [the compound co-treated with perfluorooctanoic acid] results in decreased expression of TBX3 mRNA (PMID 35163327)
- [the compound co-treated with perfluorooctanoic acid] results in decreased expression of TCEA3 mRNA (PMID 35163327)
- [the compound co-treated with perfluorooctanoic acid] results in decreased expression of TCEAL5 mRNA (PMID 35163327)
- [the compound co-treated with perfluorooctanoic acid] results in decreased expression of TCEAL7 mRNA (PMID 35163327)
- [the compound co-treated with perfluorooctanoic acid] results in increased expression of TCF15 mRNA (PMID 35163327)
- [the compound co-treated with perfluorooctanoic acid] results in increased expression of TCF7 mRNA (PMID 35163327)
- [the compound co-treated with perfluorooctanoic acid] results in increased expression of TCF7L1 mRNA (PMID 35163327)
- [the compound co-treated with perfluorooctanoic acid] results in decreased expression of TCHH mRNA (PMID 35163327)
- [the compound co-treated with perfluorooctanoic acid] results in increased expression of TCIM mRNA (PMID 35163327)
- [the compound co-treated with perfluorooctanoic acid] results in increased expression of TCN2 mRNA (PMID 35163327)
- [the compound co-treated with perfluorooctanoic acid] results in increased expression of TDRP mRNA (PMID 35163327)
- [the compound co-treated with perfluorooctanoic acid] results in decreased expression of TEAD2 mRNA (PMID 35163327)
- [the compound co-treated with perfluorooctanoic acid] results in increased expression of TECTB mRNA (PMID 35163327)

Compound: Zeranol (MeSH D015029)
